A biosynthetic gene cluster
Organism: Tistrella bauzanensis (NCBI taxon 657419)
Biosynthetic class: NRPS, Type I (thioesterases ttbB (Type I); release by macrolactonization); PKS, Trans-AT type I
Locus: KC181865.1
Annotation: completeness unknown, quality questionable.

Modules 1 and 5 are missing adenylation domains completely. Module 6 is spread over the two genes, with  the condensation domain on ttbA and the remainder of the module on ttbB. The PKS portion is a trans AT system but to date no AT domain has been identified in the rest of the genome.

Genes, in cluster order
- ttbA (AGC65516.1): NRPS/PKS hybrid. predicted role: biosynthetic; domain order Condensation_Starter - PP-binding - Condensation_LCL - AMP-binding - PCP - Condensation_LCL - AMP-binding - PCP - PKS_KS(Trans-AT-KS) - PKS_KR - PCP - PCP - Condensation_LCL - PCP - Condensation_LCL
- ttbB (AGC65517.1): NRPS. predicted role: biosynthetic; domain order nMT - AMP-binding - PCP - Thioesterase

Assembly line
Module 2 on ttbA (NRPS type1): condensation (LCL) - adenylation selecting valine [Sequence-based prediction]
Module 3 on ttbA (NRPS type1): condensation (LCL) - adenylation selecting serine [Sequence-based prediction]
Module 4 on ttbA (PKS trans at): ketosynthase - ketoreductase - ACP. iterative
Module 6 on ttbB (NRPS type1): condensation - adenylation selecting tyrosine [Sequence-based prediction] - methyltransferase

References: PMID 17373804, PMID 23270364

This cluster makes thalassospiramide A (MIBiG BGC0001050).

Compounds
- thalassospiramide A: C48H75N7O13, 957.5423 Da; SMILES CCCCCC\C=C/CC(=O)N[C@@H](CO)C(=O)N[C@@H](C(C)C)C(=O)N[C@@H](CO)[C@@H](O)CC(=O)N[C@@H](C(C)C)C(=O)N[C@H]1COC(=O)[C@H](CC2=CC=C(O)C=C2)N(C)C(=O)[C@@H](NC(=O)\C=C\1)C(C)C; bioactivity: inhibitor; database ids chemspider:17214520, npatlas:NPA01933